Organisms with evidence: Salmonella enterica subsp. enterica serovar Typhimurium str. 14028S, Escherichia coli str. K-12 substr. MG1655, Dickeya dadantii 3937, Thermotoga maritima, Paraglaciecola sp. T6c, Thermoproteus tenax
Source: MetaCyc

Reaction steps:
1. an [HPr protein]-Nπ-phospho-L-histidine + 2-amino-2-deoxy-D-gluconate [out] => 2-amino-2-deoxy-D-gluconate 6-phosphate + an [HPr]-L-histidine (EC 2.7.1.203)
   enzyme: D-glucosaminate PTS permease, gene not recorded
2. 2-amino-2-deoxy-D-gluconate 6-phosphate => 2-dehydro-3-deoxy-D-gluconate 6-phosphate + ammonium (EC 4.3.1.29)
   enzyme: D-glucosaminate 6-phosphate ammonia-lyase [Salmonella enterica subsp. enterica serovar Typhimurium str. 14028S], encoded by dgaE (STM14_4544); cofactors: pyridoxal 5'-phosphate
3. 2-dehydro-3-deoxy-D-gluconate 6-phosphate => D-glyceraldehyde 3-phosphate + pyruvate (EC 4.1.2.55, 4.1.2.14)
   enzyme: 2-keto-3-deoxygluconate 6-phosphate aldolase [Escherichia coli], encoded by eda (b1850); inhibited by D-glyceraldehyde 3-phosphate (competitive), D-gluconate 6-phosphate (competitive); located in cytosol
   enzyme: 2-dehydro-3-deoxy-D-gluconate-6-phosphate aldolase [Dickeya dadantii], encoded by kdgA (Dda3937_03573)
   enzyme: 2-dehydro-3-deoxy-phosphogluconate aldolase [Salmonella enterica subsp. enterica serovar Typhimurium str. 14028S], encoded by dgaF (STM14_4543)
   enzyme: 2-dehydro-3-deoxy-phosphogluconate aldolase [Thermotoga maritima], encoded by TM0066 (Q9WXS1)
   enzyme: 2-dehydro-3-deoxy-phosphogluconate aldolase [Paraglaciecola sp. T6c], encoded by eda (Patl_0974)
   enzyme: 2-dehydro-3-deoxy-D-gluconate-6-phosphate D-glyceraldehyde-3-phosphate-lyase (pyruvate-forming), gene not recorded (protein 2-keto-3-deoxy-(6-phospho)-gluconate aldolase subunit)
   enzyme: 2-dehydro-3-deoxy-phosphogluconate aldolase [Thermoproteus tenax], encoded by kdgA

Genes (5): dgaE, eda, kdgA, dgaF, TM0066

This is the pathway D-glucosaminate degradation

Identifier: PWY-7310
Pathway class: Carboxylic Acid Degradation
Linked pathways: pyruvate -> pyruvate decarboxylation to acetyl CoA I
Expected taxonomic range: Bacteria
